Kinase: MKNK2 (MAPK interacting serine/threonine kinase 2)
Species: Homo sapiens
Database: PhosphoSitePlus kinase-substrate dataset
Notation: residue and position, then seven residues on each side, with modifiable residues in lower case

Substrates (4):
- SPRY2 (sprouty RTK signaling antagonist 2): S112 APLSRSIsTVssGsR (in vivo); S121 VssGsRSsTRtSTSs (in vivo)
- PLEC (plectin): S4642 RAGsRrGsFDAtGsG (in vivo)
- EIF4E (eukaryotic translation initiation factor 4E): S209 DtATksGsttKNRFV (in vivo and in vitro)
- SFPQ (splicing factor proline and glutamine rich): S283 EGFkANLsLLRRPGE (in vitro); S8 MSRDRFrsrGGGGGG (in vitro)
